Network: HSV ICP27 to Nuclear export of mRNA
KEGG network element N00587, Homo sapiens
Type: Pathogen

Definition
ICP27 -| SRPK1 -> SRSF1 == NXF1

Steps
(1) ICP27 (UL54) inhibits SRPK1.
(2) SRPK1 activates SRSF1.
(3) SRSF1 forms a complex with NXF1.

Perturbants
K19443 (ICP27)  UL54; Simplexvirus mRNA export factor

Genes
SRPK1; SRSF protein kinase 1 (GeneID 6732)
SRSF1; serine and arginine rich splicing factor 1 (GeneID 6426)
NXF1; nuclear RNA export factor 1 (GeneID 10482)

Network maps
Herpes simplex virus 1 (HSV-1) (nt06168)

Pathways
Herpes simplex virus 1 infection (hsa05168)

Diseases
Herpes simplex virus infection (H00365)

References
Sandri-Goldin RM. The many roles of the regulatory protein ICP27 during herpes simplex virus infection. Front Biosci 13:5241-56 (2008) doi:10.2741/3078
Sciabica KS et al. ICP27 interacts with SRPK1 to mediate HSV splicing inhibition by altering SR protein phosphorylation. EMBO J 22:1608-19 (2003) doi:10.1093/emboj/cdg166
Sandri-Goldin RM. Viral regulation of mRNA export. J Virol 78:4389-96 (2004) doi:10.1128/JVI.78.9.4389-4396.2004
